EC 6.1.1.20: phenylalanine-tRNA ligase (BRENDA) (part 8 of 9)
Reaction: ATP + L-phenylalanine + tRNAPhe = AMP + diphosphate + L-phenylalanyl-tRNAPhe

Subunits (continued):
- tetramer (2 * 39000 (alpha) + 2 * 94000 (beta), SDS-PAGE); Escherichia coli [Hanke 1974]
- tetramer (2 * 40000 (alpha) + 2 * 92000 (beta), SDS-PAGE); Thermus thermophilus [Ankilova 1988]
- tetramer (2 * 40000, alpha subunit, + 2 * 90000, beta-subunit, (alphabeta)2, recombinant enzyme, SDS-PAGE); Staphylococcus aureus [Savopoulos 2001]
- tetramer (2 * 56000, alpha-subunit, + 2 * 64000, beta-subunit, (alphabeta)2, SDS-PAGE); Saccharolobus solfataricus [Lombardo 2002]
- tetramer (2 * 57000 (alpha) + 2 * 66000 (beta), SDS-PAGE); Gallus gallus [Gabius 1982a]
- tetramer (2 * 57000 (alpha) + 2 * 72000 (beta), urea-SDS PAGE); Saccharomyces cerevisiae [Diatewa 1980]
- tetramer (2 * 57000, alpha-subunit, + 2 * 66000, beta-subunit, (alphabeta)2, SDS-PAGE); Homo sapiens [Moor 2002]
- tetramer (2 * 59000 (alpha) + 2 * 70000 (beta), PAGE under denaturing conditions); Phaseolus vulgaris [Rauhut 1984a]
- tetramer (2 * 60000, alpha, + 2 * 70000, beta, alphabeta2, SDS-PAGE); Methanobacterium thermoautotrophicus [Das 1999]
- tetramer (2 * 63000 (alpha) + 2 * 70000 (beta), SDS-PAGE); Methanosarcina barkeri [Rauhut 1984b]
- tetramer (2 * 98000 (alpha) + 2 * 38000 (beta), SDS-PAGE); Escherichia coli [Ducruix 1983]
- tetramer (2 * alpha + 2 * beta); Aeropyrum pernix [Tsuchiya 2007]
- tetramer (PheRS belongs to class IIc and is a tetrameric enzyme consisting of two alphabeta heterodimers. The B3/4 domain of the beta-subunit catalyzes the editing, domain architecture, overview); Pyrococcus horikoshii [Oki 2008]

Molecular weight:
- 183000 Da (gel filtration); Escherichia coli [Hanke 1974]
- 240000 Da (gel filtration); Saccharolobus solfataricus [Lombardo 2002]
- 245000 Da (gel filtration); Thermus thermophilus [Ankilova 1988]
- 247000 Da (heterotetramer); Homo sapiens [Finarov 2009]
- 250000 Da (gel filtration); Escherichia coli [Ducruix 1983]
- 255000 Da (gel filtration); Gallus gallus [Gabius 1982a]
- 260000 Da; Bos taurus, Phaseolus vulgaris [Vartanian 1990, Rauhut 1986a]
- 260000 Da (gel filtration); Phaseolus vulgaris, Cyanophora paradoxa, Synechococcus elongatus PCC 7942 = FACHB-805, Chlorobium limicola, Methanobacterium thermoautotrophicus [Rauhut 1984a, Rauhut 1985b, Rauhut 1986a, Das 1999]
- 266000 Da (gel filtration); Saccharomyces cerevisiae [Diatewa 1980]
- 267000 Da (high speed analytical ultracentrifugation, gel filtration); Escherichia coli [Hanke 1974]
- 270000 Da (gel filtration); Homo sapiens, Methanosarcina barkeri, Sulfolobus acidocaldarius [Zakharova 1990, Rauhut 1984b, Rauhut 1986b]
- 297000 Da (recombinant enzyme, dynamic light scattering at 20°); Homo sapiens [Moor 2002]
- 33000 Da (1 * 33000 (alpha) + 1 * 42000 (beta), SDS-PAGE); Phaseolus vulgaris [Rauhut 1986a]
- 350000 Da (gel filtration); Saccharomyces cerevisiae [Hossain 1975]
- 38000 Da (2 * 98000 (alpha) + 2 * 38000 (beta), SDS-PAGE); Escherichia coli [Ducruix 1983]
- 38200 Da (alpha-subunit, mutant DELTA1-175, determined by SDS-PAGE); Homo sapiens [Finarov 2010]
- 39000 Da (2 * 39000 (alpha) + 2 * 94000 (beta), SDS-PAGE); Escherichia coli [Hanke 1974]
- 40000 Da (2 * 40000 (alpha) + 2 * 92000 (beta), SDS-PAGE); Thermus thermophilus [Ankilova 1988]
- 40000 Da (alpha-subunit of recombinant enzyme, mass spectroscopy); Staphylococcus aureus [Savopoulos 2001]
- 42000 Da (1 * 33000 (alpha) + 1 * 42000 (beta), SDS-PAGE); Phaseolus vulgaris [Rauhut 1986a]
- 45000 Da (alpha-subunit, mutant DELTA60-170, determined by SDS-PAGE); Homo sapiens [Finarov 2010]
- 45000 Da (mitPheRS, gel filtration); Homo sapiens [Klipcan 2008]
- 45000 Da (recombinant mitochondrial isozyme, gel filtration); Homo sapiens [Bullard 1999]
- 48000 Da (monomer, determined by SDS-PAGE); Homo sapiens [Yadavalli 2009]
- 48000 Da (recombinant enzyme, gel filtration); Homo sapiens [Levin 2007]
- 48000 Da (recombinant mitochondrial isozyme, analytical velocity sedimentation centrifugation); Homo sapiens [Bullard 1999]
- 49600 Da (1 * 49600, sequence calculation); Homo sapiens [Klipcan 2008]
- 49600 Da (recombinant mitochondrial isozyme, amino acid sequence determination); Homo sapiens [Bullard 1999]
- 54000 Da (1 * 54000, alpha-subunit, + 1 * 62000, beta-subunit, SDS-PAGE); Bombyx mori [Teramoto 2010]
- 55000 Da (1 * 55000, alpha-subunit, + 1 * 57000, beta-subunit, alphabeta, amino acid determination); Homo sapiens [Rodova 1999]
- 55000 Da (1 * 55000, alpha-subunit, + 1 * 57000, beta-subunit, alphabeta2, amino acid determination); Homo sapiens [Rodova 1999]
- 56000 Da (2 * 56000, alpha-subunit, + 2 * 64000, beta-subunit, (alphabeta)2, SDS-PAGE); Saccharolobus solfataricus [Lombardo 2002]
- 57000 Da (1 * 55000, alpha-subunit, + 1 * 57000, beta-subunit, alphabeta, amino acid determination); Homo sapiens [Rodova 1999]
- 57000 Da (1 * 55000, alpha-subunit, + 1 * 57000, beta-subunit, alphabeta2, amino acid determination); Homo sapiens [Rodova 1999]
- 57000 Da (2 * 57000 (alpha) + 2 * 66000 (beta), SDS-PAGE); Gallus gallus [Gabius 1982a]
- 57000 Da (2 * 57000 (alpha) + 2 * 72000 (beta), urea-SDS PAGE); Saccharomyces cerevisiae [Diatewa 1980]
- 57000 Da (2 * 57000, alpha-subunit, + 2 * 66000, beta-subunit, (alphabeta)2, SDS-PAGE); Homo sapiens [Moor 2002]
- 57500 Da (alpha-subunit, wild-type, determined by SDS-PAGE); Homo sapiens [Finarov 2010]
- 57600 Da (x * 57600, alpha-subunit, + x * 66200, beta-subunit, amino acid sequence determination); Thermococcus kodakarensis [Shiraki 2003]
- 59000 Da (2 * 59000 (alpha) + 2 * 70000 (beta), PAGE under denaturing conditions); Phaseolus vulgaris [Rauhut 1984a]
- 59000 Da (x * 59000 (alpha) + x * 72000 (beta)); Bos taurus [Vartanian 1990]
- 60000 Da (2 * 60000, alpha, + 2 * 70000, beta, alphabeta2, SDS-PAGE); Methanobacterium thermoautotrophicus [Das 1999]
- 60000 Da (x * 60000, alpha-subunit, + x * 70000, beta-subunit, SDS-PAGE); Homo sapiens [Targoff 2008]
- 62000 Da (1 * 54000, alpha-subunit, + 1 * 62000, beta-subunit, SDS-PAGE); Bombyx mori [Teramoto 2010]
- 63000 Da (2 * 63000 (alpha) + 2 * 70000 (beta), SDS-PAGE); Methanosarcina barkeri [Rauhut 1984b]
- 63000 Da (x * 74000 (alpha) + x * 63000 (beta), SDS-PAGE); Homo sapiens [Zakharova 1990]
- 64000 Da (2 * 56000, alpha-subunit, + 2 * 64000, beta-subunit, (alphabeta)2, SDS-PAGE); Saccharolobus solfataricus [Lombardo 2002]
- 66000 Da (2 * 57000 (alpha) + 2 * 66000 (beta), SDS-PAGE); Gallus gallus [Gabius 1982a]
- 66000 Da (2 * 57000, alpha-subunit, + 2 * 66000, beta-subunit, (alphabeta)2, SDS-PAGE); Homo sapiens [Moor 2002]
- 66200 Da (x * 57600, alpha-subunit, + x * 66200, beta-subunit, amino acid sequence determination); Thermococcus kodakarensis [Shiraki 2003]
- 67000 Da (beta-subunit, wild-type, determined by SDS-PAGE); Homo sapiens [Finarov 2010]
- 70000 Da (2 * 59000 (alpha) + 2 * 70000 (beta), PAGE under denaturing conditions); Phaseolus vulgaris [Rauhut 1984a]
- 70000 Da (2 * 60000, alpha, + 2 * 70000, beta, alphabeta2, SDS-PAGE); Methanobacterium thermoautotrophicus [Das 1999]
- 70000 Da (2 * 63000 (alpha) + 2 * 70000 (beta), SDS-PAGE); Methanosarcina barkeri [Rauhut 1984b]
- 70000 Da (x * 60000, alpha-subunit, + x * 70000, beta-subunit, SDS-PAGE); Homo sapiens [Targoff 2008]
- 71000 Da (binary mitPheRS-tRNAPhe complex, gel filtration); Homo sapiens [Klipcan 2008]
- 72000 Da (2 * 57000 (alpha) + 2 * 72000 (beta), urea-SDS PAGE); Saccharomyces cerevisiae [Diatewa 1980]
- 72000 Da (x * 59000 (alpha) + x * 72000 (beta)); Bos taurus [Vartanian 1990]
- 74000 Da (x * 74000 (alpha) + x * 63000 (beta), SDS-PAGE); Homo sapiens [Zakharova 1990]
- 78000 Da (gel filtration); Phaseolus vulgaris [Rauhut 1986a]
- 80000 Da (x * 80000, SDS-PAGE); Glycine max [Swamy 1980]
- 89090 Da (beta-subunit of recombinant enzyme, mass spectroscopy); Staphylococcus aureus [Savopoulos 2001]
- 90000 Da (2 * 40000, alpha subunit, + 2 * 90000, beta-subunit, (alphabeta)2, recombinant enzyme, SDS-PAGE); Staphylococcus aureus [Savopoulos 2001]
- 92000 Da (2 * 40000 (alpha) + 2 * 92000 (beta), SDS-PAGE); Thermus thermophilus [Ankilova 1988]
- 94000 Da (2 * 39000 (alpha) + 2 * 94000 (beta), SDS-PAGE); Escherichia coli [Hanke 1974]
- 96000 Da (dimer, mutant, crosslinked subunits); Homo sapiens [Yadavalli 2009]
- 98000 Da (2 * 98000 (alpha) + 2 * 38000 (beta), SDS-PAGE); Escherichia coli [Ducruix 1983]

pH optimum:
- 6.5; Sulfolobus acidocaldarius [Rauhut 1986b]
- 6.5 (2-(morpholino)ethanesulfonic acid buffer or 2-(2-hydroxy-1,1-bis(hydroxymethyl)ethyl)aminoethanesulfonic acid buffer); Phaseolus vulgaris [Rauhut 1984a]
- 7 (assay at); Thermococcus kodakarensis [Shiraki 2003]
- 7.2 (assay at); Escherichia coli [Roy 2006]
- 7.2 (assay at, aminoaclyation); Escherichia coli [Ling 2007]
- 7.3 (ATP-diphosphate exchnage assay at); Homo sapiens [Bullard 1999]
- 7.5 (aminoacylation assay at); Homo sapiens [Bullard 1999]
- 7.5 (assay at); Homo sapiens, Pyrococcus horikoshii, Bombyx mori [Rodova 1999, Oki 2008, Teramoto 2010]
- 7.5-8.1 (assay at); Escherichia coli [Kodama 2006]
- 7.9 (assay at); Staphylococcus aureus [Savopoulos 2001]
- 8 (assay at); Homo sapiens [Moor 2002]
- 8 (broad maximum); Saccharolobus solfataricus [Lombardo 2002]
- 8 (tRNA aminoacylation assay); Homo sapiens [Finarov 2010]
- 8.5 (Tris/HCl buffer); Phaseolus vulgaris [Rauhut 1984a]
- 8.5 (assay at); Homo sapiens [Levin 2007]
- 9 (assay at); Thermus thermophilus [Stepanov 1998]

pH range:
- 6-8.5 (no activity below pH 6.0 and above 8.5, higher activity range is pH 6.5-8.0); Bombyx mori [Teramoto 2010]

Temperature optimum:
- 22 °C (assay at); Staphylococcus aureus [Savopoulos 2001]
- 22 °C (assay at room temperature); Escherichia coli [Kodama 2006]
- 25 °C (aminoacylation assay); Homo sapiens [Vasileva 2009]
- 25 °C (assay at); Homo sapiens [Moor 2003, Moor 2002]
- 25 °C (tRNA aminoacylation assay); Homo sapiens [Finarov 2010]
- 30 °C (assay at); Bombyx mori [Teramoto 2010]
- 37 °C (assay at); Homo sapiens, Escherichia coli, Pyrococcus horikoshii [Rodova 1999, Bullard 1999, Roy 2006, Oki 2008]
- 37 °C (assay at, aminoaclyation); Escherichia coli [Ling 2007]
- 40 °C (assay at); Thermus thermophilus [Stepanov 1998]
- 43 °C (ATP-diphosphate exchange); Escherichia coli [Bobkova 1992]
- 65 °C; Saccharolobus solfataricus [Lombardo 2002]
- 70 °C; Sulfolobus acidocaldarius [Rauhut 1986b]
- 70 °C (E. coli tRNAPhe, aminoacylation); Thermus thermophilus [Ankilova 1988]
- 80 °C (Thermus thermophilus tRNAPhe, aminoacylation); Thermus thermophilus [Ankilova 1988, Moor 1995]
- 85 °C (ATP-diphosphate exchange); Thermus thermophilus [Bobkova 1992]
- 95 °C; Thermococcus kodakarensis [Shiraki 2003]

Temperature range:
- 20-40 °C (no activity at 10°C and 50°C); Bombyx mori [Teramoto 2010]
- 50-92 °C; Saccharolobus solfataricus [Lombardo 2002]
- 55-90 °C (55°C: about 50% of maximal activity, 90°C: about 65% of maximal activity); Sulfolobus acidocaldarius [Rauhut 1986b]

pI:
- 4.6-4.7 (beta-subunit); Thermococcus kodakarensis [Shiraki 2003]
- 6.4 (sequence calculation); Homo sapiens [Levin 2007]
- 9.4 (alpha-subunit); Thermococcus kodakarensis [Shiraki 2003]

pH stability:
- 1.5-8 (high stability of wild-type and mutant mtPheRSs in the pH range, unfolding parameters, overview); Homo sapiens [Banerjee 2011]

Thermal stability:
- preincubation with ATP stabilizes against thermal inactivation; Glycine max [Swamy 1980]
- 100 °C (the enzyme is almost completely destroyed within 3 min); Sulfolobus acidocaldarius [Rauhut 1986b]
- 44 °C (about 50% loss of activity after 50 min); Escherichia coli [Bobkova 1992]
- 55 °C (15 min, 50% loss of activity); Glycine max [Swamy 1980]
- 70 °C (4 h, stable); Sulfolobus acidocaldarius [Rauhut 1986b]
- 88 °C (10 min, 50% inactivation); Saccharolobus solfataricus [Lombardo 2002]
- 90 °C (1 h, 50% loss of activity); Sulfolobus acidocaldarius [Rauhut 1986b]
- 90 °C (about 30% loss of activity after 80 min); Thermus thermophilus [Bobkova 1992]
- 95 °C (about 45% loss of activity after 20 min); Thermus thermophilus [Bobkova 1992]
- 98 °C (enzyme retains its tertiary structure); Thermococcus kodakarensis [Shiraki 2003]

Stability:
- 2-mercaptoethanol stabilizes; Glycine max [Swamy 1980]

Storage:
- -20°C, 50% glycerol; Glycine max [Swamy 1980]
- -70°C, purified recombinant His-tagged mitochondrial isozyme, 50 mM Tris-HCl, pH 7.6, 50 mM KCl, 10 mM MgCl2, 7 mM 2-mercaptoethanol, 10% v/v glycerol, small aliquots, stable for at least 6 months; Homo sapiens [Bullard 1999]

Crystal structure:
- at 0.6-nm resolution; Thermus thermophilus [Reshetnikova 1992]
- crystal structure at 2.9 A resolution; Thermus thermophilus [Mosyak 1993]
- crystal structure of complexes of enzyme with L-Tyr, p-chlorophenylalanine, and L-tyrosyl-adenylate; Thermus thermophilus [Kotik-Kogan 2005]
- crystal structure of enzyme complexed with cognate tRNAPhe; Thermus thermophilus [Goldgur 1997]
- enzyme complexed with phenylalanine or the phenylalanyl-adenylate analogue phenylalaninyl-adenylate, X-ray diffraction structure determination at 2.7 and 2.5 A resolution, respectively, and analysis; Thermus thermophilus [Reshetnikova 1999]
- in complex with 3,4-dihydroxy-L-phenylalanine; Thermus thermophilus, Homo sapiens [Moor 2011]
- native enzyme complexed with phenylalanyl-adenylate in presence of manganese, X-ray diffraction structure determination at 2.6 A resolution and analysis; Thermus thermophilus [Fishman 2001]
- native enzyme crystals are of poor quality diffracting only to 3-5 A resolution, engineered mutant enzymes diffracts to 2.0 A resolution, X-ray diffraction structure determination and analysis, overview; Staphylococcus haemolyticus [Evdokimov 2008]
- PheRS in complex with with cognate tRNAPhe and nonhydrolyzable phenylalanyladenylate analogue PheOH-AMP, hanging-drop vapor-diffusion method, 4°C, 3-5 mg/ml protein ina ratio of 1:2,5 with tRNAPhe in 20 mM imidazole-HCl, pH 7.8, 1 mM MgCl2, 5 mM 2-mercaptoethanol, 1 mM NaN3, 10% saturated ammonium sulfate, and 1 mM PheOH-AMP, slow equilibration against a reservoir solution containing the crystallization buffer and 27% saturated ammonium sulfate, cryoprotection by 30% v/v glycerol, X-ray diffraction structure determination and anaylsis at 3.1 A resolution, modeling; Thermus thermophilus [Moor 2006]
- purified mitochondrial PheRS complexed with Phe-AMP, cryoprotection by mother liquor solution containing 25% glycerol, X-ray diffraction structure determination and analysis at 2.2 A resolution; Homo sapiens [Klipcan 2008]
- purified recombinant mitPheRS in complex with L-phenylalanine and ATP, hanging or sitting drop vapour diffusion method, 0.001-0.003 ml of protein solution containing 6 mg/ml protein in 20 mM Tris-HCl pH 8.0, 100 mM NaCl, 7 mM MgCl2, 5 mM 2-mercaptoethanol, 1 mM EDTA and 0.0065% NaN3, is mixed with an equal volume of reservoir solution containing 25 mM Tris-HCl pH 8.5, 10 mM MgCl2, 5 mM ATP, 2 mM L-phenylalanine, equilibration against reservoir solution, at 4°C or 19°C, X-ray diffraction structure determination and analysis at 2.2 A resolution; Homo sapiens [Levin 2007]
- purified recombinant selenomethionine-labeled N-terminal fragment of the PheRS beta-subunit, 0.001 ml of protein solution containing 36 mg/ml protein in 20 mM Tris-HCl buffer, pH 8.0, containing 200 mM NaCl, mixed with 0.001 ml of precipitant solution, containing 100 mM sodium citrate, pH 5.6, and 16.5% PEG 20000, covarage with a 1:1 mixture of paraffin oil and silicone, 20°C, 1 week, soaking in a soaked in a cryoprotectant solution containing 100 mM sodium citrate, pH 5.6, 18.2% PEG 20000, and 20% glycerol, X-ray diffraction structure determination and analysis at 1.94 A resolution; Pyrococcus horikoshii [Sasaki 2006]
- purified recombinant wild-type and SeMet-labeled PheRs in complex with phenylalanine and AMP, hanging-drop vapor-diffusion method, 20°C using 0.004 ml of protein solution, containing 10 mg/ml protein and 20 mM Tris-HCl, pH 8.0, 100 mM NaCl, 1 mM EDTA, 1 mM MgCl2, 10% glycerol, 1 mM Phe and 1 mM ATP, are mixed at 1:1 ratio with precipitant containing 17-20% PEG 8000K, 0.2 M MgCl2, 0.1 M Tris-HCl buffer, pH 8.5, 3% 1,6 hexandiol, and 3% D-galactose, 3 days, mother-liquor solution containing 20% v/v ethylene-glycol, X-ray diffraction structure determination and analysis at 3.05 A resolution; Escherichia coli [Mermershtain 2011]
- the structure of cytosolic phenylalanyl-tRNA synthetase in complex with phenylalanine is solved to 3.3 A resolution; Homo sapiens [Finarov 2010]
- the structure of human cytoplasmic phenylalanyl-tRNA synthetase is determined to a resolution of 3.3 A; Homo sapiens [Finarov 2009]

Cloning:
- complementatiom of a growth mutant defective in phenylalanylation in vivo by wild-type full-length PheRS from Saccharomyces cerevisiae, the full-length Escherichia coli enzyme A294G, and the truncated mutant PheRSDELTAB2, overexpression of full-length mutant A294G and truncated mutant PheRSDELTAB2A294G in strain XL-1 Blue; Escherichia coli [Roy 2006]
- DNA and amino acid sequence determination of the alpha- and beta-subunit and analysis, expression in COS-7 cells; Homo sapiens [Rodova 1999]
- DNA and amino acid sequence determination, individual cloning and coexpression of His-tagged alpha- and beta-subunits in Escherichia coli resulting in 3 different types of (alphabeta)2 heterodimers with the His-tag at the N-terminus, N-terminally His-tagged beta-subunit renders the enzyme inactive, overexpression of nontagged alpha- and beta-subunits in Escherichia coli; Homo sapiens [Moor 2002]
- DNA sequence determination and analysis; Methanobacterium thermoautotrophicus [Das 1999]
- Escherichia coli BL21-RIL/pET16b produces His6-tagged mtPheRS encoded by the MSF1 gene, the ctPheRS alpha and beta subunits, encoded by the FRS1 and FRS2 genes, respectively, are expressed in tandem from pQE31-FRS-sc in Escherichia coli BL21-RIL cells; Saccharomyces cerevisiae [Reynolds 2010]
- Escherichia coli pET21c+ encoding human mtPheRS, FARS2, produces mature His6-tagged wild-type PheRS; Homo sapiens [Reynolds 2010]
- Escherichia coli strain BL21(pArgU218)/pET21c-PheRS expresses C-terminal His6-tagged mtPheRS, RosettaDE3 cells containing pRARE plasmids encoding tRNAs for rare codons are transformed with the mutant mtPheRS plasmid constructs; Homo sapiens [Yadavalli 2009]
- expressed in Escherichia coli; Methanocaldococcus jannaschii [Gan 2017]
- expressed in Escherichia coli BL21(DE3) cells; Escherichia coli, Pseudomonas aeruginosa [Abibi 2014]
- expressed in Escherichia coli Rosetta 2(DE3) cells; Pseudomonas aeruginosa, Streptococcus pneumoniae [Hu 2015]
- expressed in Escherichia coli Tuner cells; Homo sapiens [Almalki 2014]
- expression in Escherichia coli; Aeropyrum pernix [Tsuchiya 2007]
- expression of genes pheS and pheT with an iron-repressible luxAB-reporter activity, which is promotorless due to mutagenic modification, expression is repressed under iron-sufficient conditions and derepressed under iron-limited conditions; Azotobacter vinelandii [Page 2003]
- expression of His-tagged PheRs in Escherichia coli; Escherichia coli [Mermershtain 2011]
- expression of N-terminal fragment of the PheRS beta-subunit in Escherichia coli strain BL21(DE3), expression of selenomethionine-labeled N-terminal fragment of the PheRS beta-subunit in Escherichia coli strain B834(DE3); Pyrococcus horikoshii [Sasaki 2006]
- expression of wild-type and mutant enzymes; Staphylococcus haemolyticus [Evdokimov 2008]
- expression of wild-type and mutant pheS, alpha-subunit encoding, gene in different Burkholderia species, e.g. Burkholderia thailandensis, allelic replacement; Burkholderia pseudomallei [Barrett 2008]
- expression of wild-type isolated B3/4 editing domain, and of the editing domain fused to the N-terminus of Escherichia coli iodoTyrRS to generate N-Eed-IYRS, overview; Escherichia coli [Oki 2008]
- expression of wild-type isolated B3/4 editing domain, and of the editing domain fused to the N-terminus of Escherichia coli iodoTyrRS to generate N-Ped-IYRS, overview; Pyrococcus horikoshii [Oki 2008]
- expression of wild-type isolated B3/4 editing domain, and of the editing domain fused to the N-terminus of Escherichia coli iodoTyrRS to generate N-Ted-IYRS, overview; Thermus thermophilus [Oki 2008]
- genes encoding alpha- and beta-subunit, DNA and amino acid sequence determination and analysis, expression of alpha-subunit and of beta-subunit in Escherichia coli; Thermococcus kodakarensis [Shiraki 2003]
- genes pheS and pheT encoding the alpha and beta subunits in one transcriptional operon, DNA and amino acid sequence determination and analysis, overexpression of both genes in an artificial operon in Escherichia coli; Staphylococcus aureus [Savopoulos 2001]
- mature mitPheRS in Escherichia coli without His-tag, which causes oligomerization of the recombinant enzyme during purification; Homo sapiens [Levin 2007]
- mitochondrial isozyme, DNA sequence determination and analysis, expression in Escherichia coli BL21(DE3) as His-tagged enzyme; Homo sapiens [Bullard 1999]
- mutant genes; Escherichia coli [Kast 1991]
- overexpression of mutants; Escherichia coli [Datta 2002]
- overproduced in Escherichia coli; Bacillus subtilis [Roth 1993]
- pheS, DNA and amino acid sequence determination and analysis, phylogenetic analysis by multilocus sequence analysis, overview; Lactobacillus amylovorus [Jakava-Viljanen 2008]
- the two subunits of hcPheRS are cloned into two different plasmids, the alpha subunit, residues 1-508, into the vector pET21b+, the beta-subunit, residues 1-589, into pET28b+, for expression in Escherichia coli BLRDE3 cells, no affinity tag is used; Homo sapiens [Finarov 2009]
- two genes encoding subunits alpha and beta, DNA and amino acid sequence determination and analysis, expression as His-tagged proteins in Escherichia coli strain M15; Bombyx mori [Teramoto 2010]

References:
[Zakharova 1990] Zakharova, O.D.; Kotenko, I.; Lavrik, O.I. Phenylalanyl-tRNA-synthetase from human placenta: isolation and characteristics (1990), Biokhimiia, 55, 1025-1031.
[Goldgur 1997] Goldgur, Y.; Mosyak, L.; Reshetnikova, L.; Ankilova, V.; Lavrik, O.; Khodyreva, S.; Safro, M. The crystal structure of phenylalanyl-tRNA synthetase from Thermus thermophilus complexed with tRNAPhe (1997), Structure, 5, 59-68.
[Vartanian 1990] Vartanian, O.A.; Mashanov-Golikov, A.V.; Vol'fson, A.D.; Zakharova, O.D.; Lavrik, O.I.; Filonenko, V.V.; Beresten, S.F. Express method of isolation of mammalian phenylalanine-tRNA synthetase and preparation of monoclonal antibodies against this enzyme (1990), Mol. Biol. (Mosk.), 24, 788-794.
[Ankilova 1988] Ankilova, V.N.; Reshetnikova, L.S.; Chernaya, M.M.; Lavrik, O.I. Phenylalanyl-tRNA synthetase from Thermus thermophilus HB8. Purification and properties of the crystallizing enzyme (1988), FEBS Lett., 227, 9-13.
[Mosyak 1993] Mosyak, L.; Safro, M. Phenylalanyl-tRNA synthetase from Thermus thermophilus has four antiparallel folds of which only two are catalytically functional (1993), Biochimie, 75, 1091-1098.
[Roth 1993] Roth, A.; Eriani, G.; Dirheimer, G.; Gangloff, J. Kinetic properties of pure overproduced Bacillus subtilis phenylalanyl-tRNA synthetase do not favour in vivo inhibition by ochratoxin A (1993), FEBS Lett., 326, 87-91.
[Moor 1995] Moor, N.A.; Ankilova, V.N.; Lavrik, O.I. Recognition of tRNAPhe by phenylalanyl-tRNA synthetase of Thermus thermophilus (1995), Eur. J. Biochem., 234, 897-902.
[Bobkova 1992] Bobkova, E.V.; Stepanov, V.G.; Lavrik, O.I. A comparative study of the relationship between thermostability and function of phenylalanyl-tRNA synthetase from Escherichia coli and Thermus thermophilus (1992), FEBS Lett., 302, 54-56.
[Reshetnikova 1992] Reshetnikova, L.; Chernaya, M.; Ankilova, V.; Lavrik, O.; Delarue, M.; Thierry, J.C.; Moras, D.; Safro, M. Glycyl-tRNA synthetase: Three-dimensional structure of phenylalanyl-transfer RNA synthetase from Thermus thermophilus HB8 at 0.6-nm resolution (1992), Eur. J. Biochem., 208, 411-417.
[Kast 1991] Kast, P.; Hennecke, H. Amino acid substrate specificity of Escherichia coli phenylalanyl-tRNA synthetase altered by distinct mutations (1991), J. Mol. Biol., 222, 99-124.
[Hanke 1974] Hanke, T.; Bartmann, P.; Hennecke, H.; Kosakowski, H.M.; Jaenicke, R.; Holler, E.; Böck, A. L-Phenylalanyl-tRNA synthetase of Escherichia coli K-10. A reinvestigation of molecular weight and subunit structure (1974), Eur. J. Biochem., 43, 601-607.
[Hossain 1975] Hossain, A. Purification and properties of phenylalanyl-tRNA synthetase from baker's yeast (1975), Can. J. Biochem., 53, 1316-1322.
[Diatewa 1980] Diatewa, M.; Stahl, A.J.C. Purification and subunit structure of mitochondrial phenylalanyl-tRNA synthetase from yeast (1980), Biochem. Biophys. Res. Commun., 94, 189-198.
[Swamy 1980] Swamy, G.S.; Pillay, D.T.N. Purification and some properties of phenylalanyl-tRNA synthetase from soybean (Glycine max L.) (1980), Plant Sci. Lett., 20, 99-107.
[Gabius 1982a] Gabius, H.J.; Cramer, F. Purification and subunit structure of phenylalanyl-tRNA synthetase from hen liver mitochondria (1982), Biochem. Biophys. Res. Commun., 106, 325-330.
[Ducruix 1983] Ducruix, A.; Hounwanou, N.; Reinbolt, J.; Boulanger, Y.; Blanquet, S. Purification and reversible subunit dissociation of overproduced Escherichia coli phenylalanyl-tRNA synthetase (1983), Biochim. Biophys. Acta, 741, 244-250.
[Rauhut 1984a] Rauhut, R.; Gabius, H.J.; Cramer, F. Purification and properties of phenylalanyl-tRNA synthetase from a higher plant (Phaseolus vulgaris) (1984), Hoppe-Seyler's Z. Physiol. Chem., 365, 289-296.
[Rauhut 1984b] Rauhut, R.; Gabius, H.J.; Kuhn, W.; Cramer, F. Phenylalanyl-tRNA synthetase from the archaebacterium Methanosarcina barkeri (1984), J. Biol. Chem., 259, 6340-6345.
[Rauhut 1985b] Rauhut, R.; Gabius, H.J.; Cramer, F. Striking differences of physical properties for two different phenylalanyl-tRNA synthetases in Cyanophora paradoxa (1985), FEMS Microbiol. Lett., 27, 175-177.
[Rauhut 1986a] Rauhut, R.; Gabius, H.J.; Cramer, F. Phenylalanyl-tRNA synthetase from chloroplast of a higher plant (Phaseolus vulgaris). Purification and comparison of its structural, functional, and immunological properties with those of the enzymes from the corresponding cytoplasm, the cyanobacterium Anacystis nidulans, and the photosynthetic green sulfur bacterium Chlorobium limicola (1986), J. Biol. Chem., 261, 2799-2803.
[Fishman 2001] Fishman, R.; Ankilova, V.; Moor, N.; Safro, M. Structure at 2.6 A resolution of phenylalanyl-tRNA synthetase complexed with phenylalanyl-adenylate in the presence of manganese (2001), Acta Crystallogr. Sect. D, 57, 1534-1544.
[Rodova 1999] Rodova, M.; Ankilova, V.; Safro, M.G. Human phenylalanyl-tRNA synthetase: cloning, characterization of the deduced amino acid sequences in terms of the structural domains and coordinately regulated expression of the alpha and beta subunits in chronic myeloid leukemia cells (1999), Biochem. Biophys. Res. Commun., 255, 765-773.
[Moor 2003] Moor, N.; Lavrik, O.; Favre, A.; Safro, M. Prokaryotic and eukaryotic tetrameric phenylalanyl-tRNA synthetases display conservation of the binding mode of the tRNAPhe CCA end (2003), Biochemistry, 42, 10697-10708.
[Stepanov 1998] Stepanov, V.G.; Moor, N.A.; Ankilova, V.N.; Vasil'eva, I.A.; Sukhanova, M.V.; Lavrik, O.I. A peculiarity of the reaction of tRNA aminoacylation catalyzed by phenylalanyl-tRNA synthetase from the extreme thermophile Thermus thermophilus (1998), Biochim. Biophys. Acta, 1386, 1-15.
[Lombardo 2002] Lombardo, B.; Raimo, G.; Bocchini, V. Molecular and functional properties of an archaeal phenylalanyl-tRNA synthetase from the hyperthermophile Sulfolobus solfataricus (2002), Biochim. Biophys. Acta, 1596, 246-252.
[Das 1999] Das, R.; Vothknecht, U.C. Phenylalanyl-tRNA synthetase from the archaeon Methanobacterium thermoautotrophicum is an (alphabeta)2 heterotetrameric protein (1999), Biochimie, 81, 1037-1039.
[Page 2003] Page, W.J.; Mehrotra, M.; Vande Woestyne, M.; Tindale, A.E.; Kujat Choy, S.L.; Macyk, A.S.; Leskiw, B.K. Iron-regulated phenylalanyl-tRNA synthetase activity in Azotobacter vinelandii (2003), FEMS Microbiol. Lett., 218, 15-21.
[Datta 2002] Datta, D.; Wang, P.; Carrico, I.S.; Mayo, S.L.; Tirrell, D.A. A designed phenylalanyl-tRNA synthetase variant allows efficient in vivo incorporation of aryl ketone functionality into proteins (2002), J. Am. Chem. Soc., 124, 5652-5653.
[Shiraki 2003] Shiraki, K.; Tsuji, M.; Hashimoto, Y.; Fujimoto, K.; Fujiwara, S.; Takagi, M.; Imanaka, T. Genetic, enzymatic, and structural analyses of phenylalanyl-tRNA synthetase from Thermococcus kodakaraensis KOD1 (2003), J. Biochem., 134, 567-574.
[Reshetnikova 1999] Reshetnikova, L.; Moor, N.; Lavrik, O.; Vassylyev, D.G. Crystal structures of phenylalanyl-tRNA synthetase complexed with phenylalanine and a phenylalanyl-adenylate analogue (1999), J. Mol. Biol., 287, 555-568.
[Bullard 1999] Bullard, J.M.; Cai, Y.C.; Demeler, B.; Spremulli, L.L. Expression and characterization of a human mitochondrial phenylalanyl-tRNA synthetase (1999), J. Mol. Biol., 288, 567-577.
[Savopoulos 2001] Savopoulos, J.W.; Hibbs, M.; Jones, E.J.; Mensah, L.; Richardson, C.; Fosberry, A.; Downes, R.; Fox, S.G.; Brown, J.R.; Jenkins, O. Identification, cloning, and expression of a functional phenylalanyl-tRNA synthetase (pheRS) from Staphylococcus aureus (2001), Protein Expr. Purif., 21, 470-484.
[Moor 2002] Moor, N.; Linshiz, G.; Safro, M. Cloning and expression of human phenylalanyl-tRNA synthetase in Escherichia coli: comparative study of purified recombinant enzymes (2002), Protein Expr. Purif., 24, 260-267.
[Kotik-Kogan 2005] Kotik-Kogan, O.; Moor, N.; Tworowski, D.; Safro, M. Structural basis for discrimination of L-phenylalanine from L-tyrosine by phenylalanyl-tRNA synthetase (2005), Structure, 13, 1799-1807.
[Levin 2007] Levin, I.; Kessler, N.; Moor, N.; Klipcan, L.; Koc, E.; Templeton, P.; Spremulli, L.; Safro, M. Purification, crystallization and preliminary X-ray characterization of a human mitochondrial phenylalanyl-tRNA synthetase (2007), Acta Crystallogr. Sect. F, 63, 761-764.
[Moor 2006] Moor, N.; Kotik-Kogan, O.; Tworowski, D.; Sukhanova, M.; Safro, M. The crystal structure of the ternary complex of phenylalanyl-tRNA synthetase with tRNAPhe and a phenylalanyl-adenylate analogue reveals a conformational switch of the CCA end (2006), Biochemistry, 45, 10572-10583.
[Roy 2006] Roy, H.; Ibba, M. Phenylalanyl-tRNA synthetase contains a dispensable RNA-binding domain that contributes to the editing of noncognate aminoacyl-tRNA (2006), Biochemistry, 45, 9156-9162.
[Kodama 2006] Kodama, K.; Fukuzawa, S.; Sakamoto, K.; Nakayama, H.; Kigawa, T.; Yabuki, T.; Matsuda, N.; Shirouzu, M.; Takio, K.; Tachibana, K.; Yokoyama, S. A new protein engineering approach combining chemistry and biology, part I; site-specific incorporation of 4-iodo-L-phenylalanine in vitro by using misacylated suppressor tRNAPhe (2006), Chembiochem, 7, 1577-1581.
[Sasaki 2006] Sasaki, H.M.; Sekine, S.; Sengoku, T.; Fukunaga, R.; Hattori, M.; Utsunomiya, Y.; Kuroishi, C.; Kuramitsu, S.; Shirouzu, M.; Yokoyama, S. Structural and mutational studies of the amino acid-editing domain from archaeal/eukaryal phenylalanyl-tRNA synthetase (2006), Proc. Natl. Acad. Sci. USA, 103, 14744-14749.
[Ling 2007] Ling, J.; Yadavalli, S.S.; Ibba, M. Phenylalanyl-tRNA synthetase editing defects result in efficient mistranslation of phenylalanine codons as tyrosine (2007), RNA, 13, 1881-1886.
[Barrett 2008] Barrett, A.R.; Kang, Y.; Inamasu, K.S.; Son, M.S.; Vukovich, J.M.; Hoang, T.T. Genetic tools for allelic replacement in Burkholderia species (2008), Appl. Environ. Microbiol., 74, 4498-4508.
[Targoff 2008] Targoff, I.N. Autoantibodies and their significance in myositis (2008), Curr. Rheumatol. Rep., 10, 333-340.
[Jakava-Viljanen 2008] Jakava-Viljanen, M.; Murros, A.; Palva, A.; Bjoerkroth, K.J. Lactobacillus sobrius Konstantinov et al. 2006 is a later synonym of Lactobacillus amylovorus Nakamura 1981 (2008), Int. J. Syst. Evol. Microbiol., 58, 910-913.
[Evdokimov 2008] Evdokimov, A.G.; Mekel, M.; Hutchings, K.; Narasimhan, L.; Holler, T.; McGrath, T.; Beattie, B.; Fauman, E.; Yan, C.; Heaslet, H.; Walter, R.; Finzel, B.; Ohren, J.; McConnell, P.; Braden, T.; Sun, F.; Spessard, C.; Banotai, C.; Al-Kassim, L.; Ma, W.; Wengender, P.; Kole, D.; Garceau, N.; Toogood, P.; Liu, J. Rational protein engineering in action: The first crystal structure of a phenylalanine tRNA synthetase from Staphylococcus haemolyticus (2008), J. Struct. Biol., 162, 152-169.
[Oki 2008] Oki, K.; Sakamoto, K.; Kobayashi, T.; Sasaki, H.M.; Yokoyama, S. Transplantation of a tyrosine editing domain into a tyrosyl-tRNA synthetase variant enhances its specificity for a tyrosine analog (2008), Proc. Natl. Acad. Sci. USA, 105, 13298-13303.
[Klipcan 2008] Klipcan, L.; Levin, I.; Kessler, N.; Moor, N.; Finarov, I.; Safro, M. The tRNA-induced conformational activation of human mitochondrial phenylalanyl-tRNA synthetase (2008), Structure, 16, 1095-1104.
[Finarov 2009] Finarov, I.; Moor, N.; Kessler, N.; Safro, M. Crystallization and X-ray analysis of human cytoplasmic phenylalanyl-tRNA synthetase (2009), Acta Crystallogr. Sect. F, 65, 93-97.
[Vasileva 2009] Vasileva, I.A.; Semenova, E.A.; Moor, N.A. Interaction of human phenylalanyl-tRNA synthetase with specific tRNA according to thiophosphate footprinting (2009), Biochemistry (Moscow), 74, 175-185.
[Yadavalli 2009] Yadavalli, S.S.; Klipcan, L.; Zozulya, A.; Banerjee, R.; Svergun, D.; Safro, M.; Ibba, M. Large-scale movement of functional domains facilitates aminoacylation by human mitochondrial phenylalanyl-tRNA synthetase (2009), FEBS Lett., 583, 3204-3208.
[Reynolds 2010] Reynolds, N.M.; Ling, J.; Roy, H.; Banerjee, R.; Repasky, S.E.; Hamel, P.; Ibba, M. Cell-specific differences in the requirements for translation quality control (2010), Proc. Natl. Acad. Sci. USA, 107, 4063-4068.
[Finarov 2010] Finarov, I.; Moor, N.; Kessler, N.; Klipcan, L.; Safro, M.G. Structure of human cytosolic phenylalanyl-tRNA synthetase: evidence for kingdom-specific design of the active sites and tRNA binding patterns (2010), Structure, 18, 343-353.
[Teramoto 2010] Teramoto, H.; Kojima, K. Cloning of Bombyx mori phenylalanyl-tRNA synthetase and the generation of its mutant with relaxed amino acid specificity (2010), J. Insect Biotechnol. Sericol., 79, 53-65.
[Banerjee 2011] Banerjee, R.; Reynolds, N.M.; Yadavalli, S.S.; Rice, C.; Roy, H.; Banerjee, P.; Alexander, R.W.; Ibba, M. Mitochondrial aminoacyl-tRNA synthetase single-nucleotide polymorphisms that lead to defects in refolding but not aminoacylation (2011), J. Mol. Biol., 410, 280-293.
[Mermershtain 2011] Mermershtain, I.; Finarov, I.; Klipcan, L.; Kessler, N.; Rozenberg, H.; Safro, M.G. Idiosyncrasy and identity in the prokaryotic Phe-system: crystal structure of E. coli phenylalanyl-tRNA synthetase complexed with phenylalanine and AMP (2011), Protein Sci., 20, 160-167.
[Rauhut 1986b] Rauhut, R.; Gabius, H.-J.; Cramer, F. Aminoacylation in Sulfolobus acidocaldarius and in methanogenic and halophilic archaebacteria (1986), FEMS Microbiol. Lett., 33, 43-46.
[Almalki 2014] Almalki, A.; Alston, C.L.; Parker, A.; Simonic, I.; Mehta, S.G.; He, L.; Reza, M.; Oliveira, J.M.; Lightowlers, R.N.; McFarland, R.; Taylor, R.W.; Chrzanowska-Lightowlers, Z.M. Mutation of the human mitochondrial phenylalanine-tRNA synthetase causes infantile-onset epilepsy and cytochrome c oxidase deficiency (2014), Biochim. Biophys. Acta, 1842, 56-64.
[Moor 2011] Moor, N.; Klipcan, L.; Safro, M.G. Bacterial and eukaryotic phenylalanyl-tRNA synthetases catalyze misaminoacylation of tRNAPhe with 3,4-dihydroxy-L-phenylalanine (2011), Chem. Biol., 18, 1221-1229.
[Tsuchiya 2007] Tsuchiya, W.; Kimura, M.; Hasegawa, T. Determination of phenylalanine tRNA recognition sites by phenylalanyl-tRNA synthetase from hyperthermophilic archaeon, Aeropyrum pernix K1 (2007), Nucleic Acids Symp. Ser., 2007, 367-368.
[Gan 2017] Gan, R.; Perez, J.G.; Carlson, E.D.; Ntai, I.; Isaacs, F.J.; Kelleher, N.L.; Jewett, M.C. Translation system engineering in Escherichia coli enhances non-canonical amino acid incorporation into proteins (2017), Biotechnol. Bioeng., 114, 1074-1086 .
[Hu 2015] Hu, Y.; Palmer, S.; Munoz, H.; Bullard, J. High throughput screen identifies natural product inhibitor of phenylalanyl-tRNA synthetase from Pseudomonas aeruginosa and Streptococcus pneumoniae (2015), Curr. Drug Discov. Technol., 11, 279-292 .
[Abibi 2014] Abibi, A.; Ferguson, A.D.; Fleming, P.R.; Gao, N.; Hajec, L.I.; Hu, J.; Laganas, V.A.; McKinney, D.C.; McLeod, S.M.; Prince, D.B.; Shapiro, A.B.; Buurman, E.T. The role of a novel auxiliary pocket in bacterial phenylalanyl-tRNA synthetase druggability (2014), J. Biol. Chem., 289, 21651-21662 .